Relations of Homo sapiens PTRH1 in Comparative Toxicogenomics Database, through Pathway Commons
This database curates links between chemicals and genes. Its gene-to-gene pairs are inferred by rule, often only because both genes are linked to the same chemical, so the cited papers may not show a direct effect.

PTRH1 has its expression controlled by NOG [PMID 27188386].
PTRH1 is affected by (-)-epigallocatechin 3-gallate [PMID 22079256]; Lactic Acid [PMID 30851411]; cyclosporin A [PMID 20106945, 27989131]; decabromodiphenyl ether [PMID 24834073]; dorsomorphin [PMID 27188386]; ethyl methanesulfonate [PMID 23649840]; gallic acid [PMID 34408198]; ivermectin [PMID 32959892]; menadione [PMID 20044591]; methyl methanesulfonate [PMID 23649840]; p-chloromercuribenzoic acid [PMID 26272509, 27188386]; potassium chromate [PMID 22079256]; sodium arsenite [PMID 34032870]; tris(2-butoxyethyl) phosphate [PMID 29024780]; urethane [PMID 28818685]; valproic acid [PMID 23179753, 24383497, 26272509, 27188386, 28001369, 29154799].